Organism: Aspergillus fumigatus Af293
Core enzymes: NRPS

Genes, in cluster order
- sidE (AFUA_3G03350; XP_748654.2; 2109 aa, +): nonribosomal peptide synthetase SidE. EC 6.3.2.-

References: PMID 23974138, doi:10.1128/AEM.02642-13

The cluster makes fumarylalanine (FunBGCs FBGC00376).